hydantoin-5-propionic acid
Salmo salar, Comparative Toxicogenomics Database, MeSH C050351

Effects on cell and tissue processes:
- [Dichlorodiphenyl Dichloroethylene affects regulation of cellular amino acid metabolic process] which results in decreased abundance of hydantoin-5-propionic acid, in Hepatocytes, Cells, Cultured (PMID 29148584)
- [Glyphosate results in decreased regulation of cellular metabolic process] which results in decreased abundance of hydantoin-5-propionic acid, in Hepatocytes (PMID 35429611)
